# FAD-dependent urate hydroxylase
KEGG ortholog K22879
Symbol: hpyO
EC: 1.14.13.113

## Reactions catalysed
Urate + NADH + H+ + Oxygen <=> 5-Hydroxyisourate + NAD+ + H2O (R09514)

## Pathways
Purine metabolism (map00230)
Metabolic pathways (map01100)
Microbial metabolism in diverse environments (map01120)

## Modules
Purine degradation, xanthine => urea (M00546)

## Functional classification
Enzymes > 1. Oxidoreductases > 1.14  Acting on paired donors, with incorporation or reduction of molecular oxygen > 1.14.13  With NADH or NADPH as one donor, and incorporation of one atom of oxygen into the other donor > 1.14.13.113  FAD-dependent urate hydroxylase

## Cross-references
COG: COG2072
GO: 0102099

## References
Michiel M et al. Microbial urate catabolism: characterization of HpyO, a non-homologous isofunctional isoform of the flavoprotein urate hydroxylase HpxO. Environ Microbiol Rep 4:642-7 (2012) doi:10.1111/j.1758-2229.2012.00390.x
